MNXR123303: RXN0-6490.c

Reaction: orotate (MNXM235) + 2 e(-) (MNXM861) = (S)-dihydroorotate (MNXM252)
Not balanced or not checked.
Compounds:
- orotate (MNXM235; chebi:30839), C5H3N2O4, charge -1, SMILES O=C1C=C(C(=O)[O-])NC(=O)N1
- e(-) (MNXM861; chebi:10545)
- (S)-dihydroorotate (MNXM252; chebi:30864), C5H5N2O4, charge -1, SMILES O=C1C[C@@H](C(=O)[O-])NC(=O)N1

The same reaction in each source database:
- MetaCyc RXN0-6490: orotate + 2 H+ + 2 E- => (S)-dihydroorotate
- ModelSEED rxn26411 (RXN0-6490.c): 2 H+ + Orotate + 2 e- = S-Dihydroorotate
